# cyclopeptine,2-oxoglutarate:oxygen oxidoreductase
KEGG reaction R13110

Equation
Cyclopeptine + 2-Oxoglutarate + Oxygen <=> Dehydrocyclopeptine + Succinate + CO2 + H2O

Compounds
H2O (C00001, H2O)
Oxygen (C00007, O2)
CO2 (C00011, CO2)
2-Oxoglutarate (C00026, C5H6O5)
Succinate (C00042, C4H6O4)
Cyclopeptine (C20579, C17H16N2O2)
Dehydrocyclopeptine (C22622, C17H14N2O2)

Enzymes
(-)-cyclopenine synthase (EC 1.14.11.81)

Cross-references
RHEA: 74482
